tuliposide A-converting enzyme
Rhea reaction RHEA:36071

Enzyme classification: EC 4.2.99.22, tuliposide A-converting enzyme
Equation: 6-tuliposide A = tulipalin A + D-glucose
Left side:
- 6-tuliposide A: CHEBI:72781; formula C11H18O8, charge 0; SMILES C=C(CCO)C(=O)OC[C@H]1OC(O)[C@H](O)[C@@H](O)[C@@H]1O
Right side:
- tulipalin A [α-methylene γ-butyrolactone]: CHEBI:104120; formula C5H6O2, charge 0; SMILES C=C1CCOC1=O
- D-glucose [D-glucopyranose]: CHEBI:4167; formula C6H12O6, charge 0; SMILES OC[C@H]1OC(O)[C@H](O)[C@@H](O)[C@@H]1O
Reaction SMILES (left to right): C=C(CCO)C(=O)OC[C@H]1OC(O)[C@H](O)[C@@H](O)[C@@H]1O>>C=C1CCOC1=O.OC[C@H]1OC(O)[C@H](O)[C@@H](O)[C@@H]1O
Status: approved, chemically balanced.
Cross-references: KEGG R10494; MetaCyc RXN-14343

Enzymes curated in Swiss-Prot (6 proteins, 1 organisms):
- Tulipa gesneriana (Garden tulip): TCEA1, Tuliposide A-converting enzyme 1, chloroplastic (I4DST8; experimental; PMID:22474185); TCEA2, Tuliposide A-converting enzyme 2, chloroplastic (I4DST9; experimental; PMID:22474185); TCEA-B1, Tuliposide A-converting enzyme b1, amyloplastic (R4X244); TCEA-B6, Probable tuliposide A-converting enzyme b6, amyloplastic (R4X247); TCEA-B2, Tuliposide A-converting enzyme b2, amyloplastic (R4X4V6); TCEA-B3, Tuliposide A-converting enzyme b3, amyloplastic (R4X5P0)

Literature: PMID:19661715, PMID:22474185
